Type: peptide

Targets:
1. CCR1 [CCR1] (antagonist; pIC50 8.1; human; PMID 9287217)
2. CCR2 [CCR2] (antagonist; pIC50 9.1; human; PMID 9287217)
3. CCR5 [CCR5] (antagonist; pIC50 8.3; human; PMID 9287217)
4. CCR8 [CCR8] (antagonist; pIC50 8.1; human; PMID 10419462)
5. CXCR4 [CXCR4] (antagonist; pIC50 8.2; human; PMID 9287217)

Ligand: vMIP-II